Relations of Homo sapiens SYNGAP1 in Comparative Toxicogenomics Database, through Pathway Commons
Pathway Commons computed the links between genes from records about chemicals. Many just mean that two genes share a chemical or a treatment in the cited papers.

SYNGAP1 has its expression controlled by NOG [PMID 27188386].
SYNGAP1 is affected by Delta(9)-tetrahydrocannabinol [PMID 29691375]; Glyphosate [PMID 31295307]; N(alpha)-methyl-L-tryptophan [PMID 31054353]; Resveratrol [PMID 23557933]; aflatoxin B1 [PMID 27153756, 30157460]; atrazine [PMID 22378314]; benzo[a]pyrene [PMID 27901495]; bis(2-ethylhexyl) phthalate [PMID 31163220]; bisphenol A [PMID 31601247]; cadmium atom [PMID 35301059]; dorsomorphin [PMID 27188386]; fulvestrant [PMID 31601247]; ivermectin [PMID 32959892]; sodium arsenite [PMID 25879800]; sunitinib [PMID 31533062]; tebuconazole [PMID 30458266]; testosterone [PMID 33359661]; triclosan [PMID 34523531]; valproic acid [PMID 26272509, 27188386].